Organism: Homo sapiens
Source: miRTarBase
Content: experimentally tested microRNA to target interactions; genes are those of the organism named

Weak evidence from HITS-CLIP, PMID 19536157 (28):
- MTRF1L (mitochondrial translation release factor 1 like)
- TBL3 (transducin beta like 3)
- PDLIM5 (PDZ and LIM domain 5)
- RAB21 (RAB21, member RAS oncogene family)
- CABP4 (calcium binding protein 4)
- MFSD6 (major facilitator superfamily domain containing 6)
- ITPR2 (inositol 1,4,5-trisphosphate receptor type 2)
- PLEKHM2 (pleckstrin homology and RUN domain containing M2)
- LDLRAD4 (low density lipoprotein receptor class A domain containing 4)
- FPR1 (formyl peptide receptor 1)
- TMEM151A (transmembrane protein 151A)
- DERL2 (derlin 2)
- NLRP10 (NLR family pyrin domain containing 10)
- ALDH1L2 (aldehyde dehydrogenase 1 family member L2)
- ARHGEF19 (Rho guanine nucleotide exchange factor 19)
- MEF2D (myocyte enhancer factor 2D)
- SRF (serum response factor)
- BKGD (beta-keto-L-gulonate decarboxylase)
- MBOAT2 (membrane bound glycerophospholipid O-acyltransferase 2)
- CAMKV (CaM kinase like vesicle associated)
- TIMCC (TIM double twin CX3C motif chaperone)
- FTCD (formimidoyltransferase cyclodeaminase)
- TFRC (transferrin receptor)
- KBTBD11 (kelch repeat and BTB domain containing 11)
- ABCD2 (ATP binding cassette subfamily D member 2)
- WDR33 (WD repeat domain 33)
- POLR2E (RNA polymerase II, I and III subunit E)
- PIAS2 (protein inhibitor of activated STAT 2)

Weak evidence from HITS-CLIP, PMID 21572407 (1):
- ESYT2 (extended synaptotagmin 2)

Weak evidence from HITS-CLIP, PMID 23313552 (27):
- CNDP1 (carnosine dipeptidase 1)
- FAM151B (family with sequence similarity 151 member B)
- LGSN (lengsin, lens protein with glutamine synthetase domain)
- ZNF865 (zinc finger protein 865)
- PGM2L1 (phosphoglucomutase 2 like 1)
- ISG20L2 (interferon stimulated exonuclease gene 20 like 2)
- HPSE (heparanase)
- C15orf40 (chromosome 15 open reading frame 40)
- CLPX (caseinolytic mitochondrial matrix peptidase chaperone subunit X)
- FANCM (FA complementation group M)
- ZNF707 (zinc finger protein 707)
- CRISPLD2 (cysteine rich secretory protein LCCL domain containing 2)
- LRRC3C (leucine rich repeat containing 3C)
- HNRNPA1L2 (heterogeneous nuclear ribonucleoprotein A1 like 2)
- FEM1A (fem-1 homolog A)
- FAM153B (family with sequence similarity 153 member B)
- SCN2B (sodium voltage-gated channel beta subunit 2)
- SNIP1 (Smad nuclear interacting protein 1)
- CREM (cAMP responsive element modulator)
- SAMD8 (sterile alpha motif domain containing 8)
- APOL1 (apolipoprotein L1)
- PTCHD3 (patched domain containing 3 (gene/pseudogene))
- HNRNPA1 (heterogeneous nuclear ribonucleoprotein A1)
- DNAL1 (dynein axonemal light chain 1)
- GPN2 (GPN-loop GTPase 2)
- WFDC6 (WAP four-disulfide core domain 6)
- UBE2B (ubiquitin conjugating enzyme E2 B)

Weak evidence from HITS-CLIP, PMID 23824327 (259):
GTF2H2 RNF157 PDE12 RNF19B PRPF38A GINS2 ZNF554 SPTY2D1 CAPZA2 ZDHHC15 LRP10 CRCP MARCHF7 SLC25A33 LRG1 ARSL ZMYM1 VTA1 POLQ ACBD7 CCBE1 SF3B1 KDELR1 TMEM231 RSL1D1
FKTN NMNAT1 SPIRE2 GALNT17 ZFP30 FOXO3 C3orf62 GGPS1 TLCD2 ZNF844 CYCS NOVA2 HSPE1-MOB4 ARL10 GRK3 POC1A TOP3A EMC7 RRP7A FAM241A SIK2 OGFOD1 GTF2H2C PLEKHM3 ZNF329
SLC38A9 OGFOD3 SORD APTX IMP4 ANO7 LCTL ARHGAP26 MRE11 PIWIL1 ABL2 SAR1A ZNF106 SLC43A2 KPNA6 CEP43 KCNQ3 SP110 SEPTIN14 MPLKIP PNPLA3 PCCB WNT2B DNAAF10 DDX51
DPP9 NQO2 SIRAL2 TTLL12 FBXO47 ZNF70 KCNMB1 ZNF566 CPM ALDOA ZNF716 SLC31A1 NAGK PDE4C NEK9 TONSL BACE2 PPIE QTMAN DCP1A KARS1 SLC4A4 IKZF3 ACAD8 GJD3
RBM3 FKBP14 GOLGA2 CEACAM5 PEX26 HMGB1 ASB16 GATC MIPOL1 SYAP1 GK5 ICA1L ACO1 DSN1 INO80 PDCD4 NOL10 BRMS1L GNL3L TRIM72 TCEANC2 SEC23IP RGS17 GBP4 MTCL3
MCM8 GTF2H5 ZNF786 H2BC11 CEP76 TGOLN2 AS3MT ELOC VEZT DENND5B TIMM29 CEP135 WDR12 SLC25A37 COMMD2 GALNT6 RPL37 MPPE1 CORO2A KDSR PRKCA GXYLT2 INTS7 KLHL27 LATS1
SHROOM4 PGBD4 ZNF487 AP3M1 PARD6G SIGLEC9 DHODH GRK4 EXOG NPR1 SLC1A5 ZNF667 FIG4 ANGEL1 ZNF283 ZNF747 LSAMP GRM6 TAS2R5 KREMEN1 ZNF91 OCIAD2 WDR31 FRMD8 E2F2
RPL7L1 RASSF6 RILPL1 HS3ST1 DUXA TMEM233 ZNF682 NFATC2IP SLC7A14 TMEM106B RAB19 HM13 CSNK1E MOB4 ZNF860 SLC30A5 PHLDA3 ZNF551 ARHGEF39 KIAA0408 GNB5 FAM227A LEAP2 PIGO ALDH7A1
RNF11 DSTYK CERS4 TMEM78 PURB SLC25A45 PRKX CDT1 SPIC RNF14 RAD51 LRRC58 SSR1 DHTKD1 KCNH6 NSMCE2 TACR2 C1orf220 PLEKHO1 AP1S3 PPIC ALDH5A1 ARK2C SENP8 ZNF347
RNF216 NME6 MRPL17 DNMT3A TAF13 HINFP CAV2 MIGA1 ZNF573 TIMM8A LACTB MRM3 MACC1 LAX1 PCLAF RBM43 AKIRIN1 THAP1 CDX2 AGMO CFAP298 GSR LRIF1 MYOZ3 ZNF677
PLPP3 STRIP2 NT5C2 SLC7A11 LINC02908 MED28 LETM2 DCTN5 IFT38

Weak evidence from HITS-CLIP, PMID 24906430 (7):
- DARS2 (aspartyl-tRNA synthetase 2, mitochondrial)
- GMPR (guanosine monophosphate reductase)
- MCTS1 (MCTS1 re-initiation and release factor)
- REXO2 (RNA exonuclease 2)
- RNF149 (ring finger protein 149)
- SYK (spleen associated tyrosine kinase)
- TMOD3 (tropomodulin 3)

Weak evidence from HITS-CLIP, PMID 27418678 (2):
FDFT1, GJA9

Weak evidence from HITS-CLIP, PMID 28735896 (4):
CD99L2, CEACAM19, SLIT1, ETV3

Weak evidence from PAR-CLIP, PMID 20371350 (8):
HCFC1 MAN2A2 MKI67 MRPL19 QKI TTC33 WBP11 ZWINT

Weak evidence from PAR-CLIP, PMID 21572407 (3):
- RXRA (retinoid X receptor alpha)
- SSH2 (slingshot protein phosphatase 2)
- WDR26 (WD repeat domain 26)

Weak evidence from PAR-CLIP, PMID 22012620 (5):
BCL2L1, C6orf47, KCNJ12, RNASEH1, TM7SF3

Weak evidence from PAR-CLIP, PMID 22100165 (2):
- ARFGEF1 (ARF guanine nucleotide exchange factor 1)
- LINC02872 (long independently transcribed non-coding RNA 2872)

Weak evidence from PAR-CLIP, PMID 22291592 (5):
- MC2R (melanocortin 2 receptor)
- TMEM81 (transmembrane protein 81)
- VTI1B (vesicle transport through interaction with t-SNAREs 1B)
- DNAJC30 (DnaJ heat shock protein family (Hsp40) member C30)
- MFAP3 (microfibril associated protein 3)

Weak evidence from PAR-CLIP, PMID 23446348 (6):
- RPS4X (ribosomal protein S4 X-linked)
- ZNF354B (zinc finger protein 354B)
- IL6R (interleukin 6 receptor)
- NUP93 (nucleoporin 93)
- CAPZA1 (capping actin protein of muscle Z-line subunit alpha 1)
- CCDC86 (coiled-coil domain containing 86)

Weak evidence from PAR-CLIP, PMID 23592263 (15):
- CES2 (carboxylesterase 2)
- CRTC2 (CREB regulated transcription coactivator 2)
- CTNS (cystinosin, lysosomal cystine transporter)
- G3BP1 (G3BP stress granule assembly factor 1)
- KCTD20 (potassium channel tetramerization domain containing 20)
- PALS1 (protein associated with LIN7 1, MAGUK p55 family member)
- SIN3B (SIN3 transcription regulator family member B)
- SLC26A2 (solute carrier family 26 member 2)
- SORCS2 (sortilin related VPS10 domain containing receptor 2)
- TM4SF5 (transmembrane 4 L six family member 5)
- TNFSF9 (TNF superfamily member 9)
- UQCR11 (ubiquinol-cytochrome c reductase, complex III subunit XI)
- YY1 (YY1 transcription factor)
- ZNF556 (zinc finger protein 556)
- ZNF689 (zinc finger protein 689)

Weak evidence from PAR-CLIP, PMID 23708386 (2):
CHST12, EMX2

Weak evidence from PAR-CLIP, PMID 26701625 (10):
HMGA1, NUP98, PBX1, RGP1, SH2D5, SLC16A3, STK11, TNPO2, TPI1, ZSWIM4

Weak evidence from PAR-CLIP, PMID 27292025 (79):
- ABCG8 (ATP binding cassette subfamily G member 8)
- ADD1 (adducin 1)
- AGO4 (argonaute RISC component 4)
- AGTPBP1 (ATP/GTP binding carboxypeptidase 1)
- ANKRD62 (ankyrin repeat domain 62)
- AOPEP (aminopeptidase O (putative))
- ARFGEF3 (ARFGEF family member 3)
- BAIAP2L1 (BAR/IMD domain containing adaptor protein 2 like 1)
- BMPR1A (bone morphogenetic protein receptor type 1A)
- C11orf98 (chromosome 11 open reading frame 98)
- CDC14B (cell division cycle 14B)
- CENPI (centromere protein I)
- CENPM (centromere protein M)
- CFAP68 (cilia and flagella associated protein 68)
- CKS1B (CDC28 protein kinase regulatory subunit 1B)
- CLDN16 (claudin 16)
- CLNK (cytokine dependent hematopoietic cell linker)
- CLPB (ClpB family mitochondrial disaggregase)
- CNNM1 (cyclin and CBS domain divalent metal cation transport mediator 1)
- DNASE2 (deoxyribonuclease 2, lysosomal)
- ECHDC3 (enoyl-CoA hydratase domain containing 3)
- EID2B (EP300 interacting inhibitor of differentiation 2B)
- ERCC6L2 (ERCC excision repair 6 like 2)
- ETFDH (electron transfer flavoprotein dehydrogenase)
- FCAR (Fc alpha receptor)
- GABPB2 (GA binding protein transcription factor subunit beta 2)
- GJC1 (gap junction protein gamma 1)
- GMEB1 (glucocorticoid modulatory element binding protein 1)
- GPN1 (GPN-loop GTPase 1)
- GTF3C6 (general transcription factor IIIC subunit 6)
- IFT22 (intraflagellar transport 22)
- IL17RD (interleukin 17 receptor D)
- ITGA2 (integrin subunit alpha 2)
- KIF3A (kinesin family member 3A)
- KLHL36 (kelch like family member 36)
- KNSTRN (kinetochore localized astrin (SPAG5) binding protein)
- LINC01560 (long independently transcribed non-coding RNA 1560)
- LMAN2L (lectin, mannose binding 2 like)
- MARVELD3 (MARVEL domain containing 3)
- MED29 (mediator complex subunit 29)
- METTL2B (methyltransferase 2B, tRNA N3-cytidine)
- MINDY1 (MINDY lysine 48 deubiquitinase 1)
- MRNIP (MRN complex interacting protein)
- MSRB2 (methionine sulfoxide reductase B2)
- NCOA7 (nuclear receptor coactivator 7)
- NUP42 (nucleoporin 42)
- PALM2AKAP2 (PALM2 and AKAP2 fusion)
- PCNX2 (pecanex 2)
- PROSER2 (proline and serine rich 2)
- RABGAP1L (RAB GTPase activating protein 1 like)
- RABL3 (RAB, member of RAS oncogene family like 3)
- RAPGEF1 (Rap guanine nucleotide exchange factor 1)
- RERE (arginine-glutamic acid dipeptide repeats)
- RFC2 (replication factor C subunit 2)
- RRP36 (ribosomal RNA processing 36)
- SAMHD1 (SAM and HD domain containing deoxynucleoside triphosphate triphosphohydrolase 1)
- SEC22A (SEC22 homolog A, vesicle trafficking protein)
- SGO1 (shugoshin 1)
- SLC25A15 (solute carrier family 25 member 15)
- SLC28A2 (solute carrier family 28 member 2)
- SPIB (Spi-B transcription factor)
- SPNS3 (SPNS lysolipid transporter 3, sphingosine-1-phosphate (putative))
- SPPL2A (signal peptide peptidase like 2A)
- STPG1 (sperm tail PG-rich repeat containing 1)
- THAP6 (THAP domain containing 6)
- TIGAR (TP53 induced glycolysis regulatory phosphatase)
- TIGD2 (tigger transposable element derived 2)
- TIPE1 (TNF alpha induced protein 8 like 1)
- TLR10 (toll like receptor 10)
- TMEM154 (transmembrane protein 154)
- TOR1AIP1 (torsin 1A interacting protein 1)
- TPMT (thiopurine S-methyltransferase)
- TTC9C (tetratricopeptide repeat domain 9C)
- TXK (TXK tyrosine kinase)
- UGGT2 (UDP-glucose glycoprotein glucosyltransferase 2)
- WIPF2 (WAS/WASL interacting protein family member 2)
- ZBTB3 (zinc finger and BTB domain containing 3)
- ZFP14 (ZFP14 zinc finger protein)
- ZNF623 (zinc finger protein 623)

microRNA: hsa-miR-4722-3p
